An enzyme

[Reaction]
- glycolate + NAD+ = glyoxylate + NADH + H+

[Reactions in KEGG]
- D-Glycerate + NAD+ <=> Hydroxypyruvate + NADH + H+ (R01388)
- Glycolate + NAD+ <=> Glyoxylate + NADH + H+ (R00717)

[Substrates]
- glycolate; NAD+

[Products]
- glyoxylate; NADH; H+

[Pathways]
- Glyoxylate and dicarboxylate metabolism (map00630)
- Metabolic pathways (map01100)
- Biosynthesis of secondary metabolites (map01110)
- Microbial metabolism in diverse environments (map01120)

Name of this enzyme: glyoxylate reductase
EC 1.1.1.26
Class: Oxidoreductases > Acting on the CH-OH group of donors > With NAD+ or NADP+ as acceptor
Systematic name: glycolate:NAD+ oxidoreductase
Also called: NADH-glyoxylate reductase; glyoxylic acid reductase; NADH-dependent glyoxylate reductase

[Comment]
- Reduces glyoxylate to glycolate or hydroxypyruvate to D-glycerate.

[Orthologs]
- glyoxylate reductase (gyaR, GOR1, K00015): budding yeast GOR1

[History]
- EC 1.1.1.26 created 1961

[References]
- ZELITCH I. Oxidation and reduction of glycolic and glyoxylic acids in plants.  II.  Glyoxylic acid reductase. J Biol Chem 201:719-26 (1953) PMID:13061410
- ZELITCH I. The isolation and action of crystalline glyoxylic acid reductase from tobacco leaves. J Biol Chem 216:553-75 (1955) PMID:13271335
